Organism: Homo sapiens
Source: DIANA-TarBase

Experimentally supported targets (1):
- PTGS2 (prostaglandin-endoperoxide synthase 2)

microRNA: hsa-miR-558
